MNXR145905: phosphoadenylyl-sulfate reductase (thioredoxin)

Reaction: adenosine 3',5'-bisphosphate (MNXM1103458) + 2 H(+) (MNXM1) + sulfite (MNXM726339) + an oxidized thioredoxin (MNXM729078) = 3'-phosphoadenylyl sulfate (MNXM1104555) + a reduced thioredoxin (MNXM741335)
Mass and charge balanced.
EC numbers: 1.8.4.8 (phosphoadenylyl-sulfate reductase (thioredoxin))

The same reaction in each source database:
- MetaCyc 1.8.4.8-RXN: adenosine 3',5'-bisphosphate + sulfite + an oxidized thioredoxin + 2 H+ <= 3'-phosphoadenylyl-sulfate + a reduced thioredoxin
